Thioguanine Metabolism Pathway (old) (SMP0000647, PW000623)

Organism: Homo sapiens
Category: Metabolite Pathway / Drug Metabolism

Summary:
Thioguanine is a purine antimetabolite prodrug closely related to mercaptopurine and similarly inhibits purine metabolism. The thioguanine pathway is shown as a part of the mercaptopurine pathway. Thioguanine exerts cytotoxic effects via incorporation of thiodeoxyguanosine triphosphate into DNA and thioguanosine triphosphate into RNA and inhibition of Ras-related C3 botulinum toxin substrate 1, which induces apoptosis of activated T cells. Once in a cell, thioguanine is converted to thioguanosine monophosphate by hypoxanthine-guanine phosphoribosyltransferase. Thioguanosine monophosphate is then phosphorylated to thioguanosine diphosphate, which is converted via a thiodeoxyguanosine diphosphate intermediate to thiodeoxyguanosine triphosphate. Thiodeoxyguanosine triphosphate is incorporated into DNA causing cytotoxicity. Thioguanosine diphosphate is also converted to thioguanosine triphosphate which is incorporated into RNA. The thioguanosine triphosphate metabolite also inhibits Ras-related C3 botulinum toxin substrate 1, a plasma membrane-associated small GTPase that regulates cellular processes, inducing apoptosis in activated T cells.

Proteins:
Hypoxanthine-guanine phosphoribosyltransferase (HPRT1, P00492)

Metabolites:
6-Thioguanosine monophosphate; Phosphoribosyl pyrophosphate; Pyrophosphate; Thioguanine

Reactions and transport:
1. Thioguanine + Phosphoribosyl pyrophosphate => 6-Thioguanosine monophosphate + Pyrophosphate; catalysed by Hypoxanthine-guanine phosphoribosyltransferase (HPRT1); EC 2.4.2.8; in Cytoplasm

Linked pathways:
Mercaptopurine Pathway (SMP0000609) via 6-Thioguanosine monophosphate

References:
PMID 18506437, PMID 18685564, PMID 6300847, PMID 2341149, PMID 14702039